Steroid metabolism pathway
Opposing Effects of Cyclooxygenase-2 (COX-2) on Estrogen Receptor β (ERβ) Response to 5α-Reductase Inhibition in Prostate Epithelial Cells. Teresa T. Liu, et al. J Biol Chem. 2016 Jul 8;291(28):14747-14760. PMC4938192, F1

Steroid metabolism pathway. Steroid metabolites are boxed, and enzymes responsible for the various conversions are indicated. DHEA, dehydroepiandrosterone; HSD, hydroxysteroid dehydrogenase; UGT, UDP-glucuronosyltransferase.

Text mining of the figure suggests these Homo sapiens genes: AKR1C3, SRD5A1, AKR1C2, AKR1C1, CYP7B1
